A biochemical reaction

Equation:
D-Arabinitol 1-phosphate + NAD+ <=> D-Xylulose 5-phosphate + NADH + H+

Compounds:
NAD+ (C00003, C21H28N7O14P2)
NADH (C00004, C21H29N7O14P2)
H+ (C00080, H)
D-Xylulose 5-phosphate (C00231, C5H11O8P)
D-Arabinitol 1-phosphate (C19674, C5H13O8P)

Substrate-product pairs:
NAD+ / NADH (RC00001)
D-Xylulose 5-phosphate / D-Arabinitol 1-phosphate (RC00089)

Name of this reaction: D-arabitol-phosphate:NAD+ oxidoreductase
KEGG reaction R09544

Enzymes:
D-arabitol-phosphate dehydrogenase (EC 1.1.1.301)

Cross-references:
RHEA: 26005
